# Lysine regulon

Organism: Shewanella halifaxensis HAW-EB4
Source: RegPrecise 3
Regulator type: RNA regulatory element
Size: 4 genes in 3 operons
Method: comparative genomics reconstruction; positions are relative to the first gene's start codon

Regulated operons:
- lysC-dapA. Element: ACTACAGAAGAGGAG... at -326 (score 80.2). Genes: lysC (Shal_0788): Aspartokinase (EC 2.7.2.4); dapA (Shal_0789): Dihydrodipicolinate synthase (EC 4.2.1.52).
- lysW. Element: CCTGAGAAGTAGAGG... at -302 (score 106.1). Genes: lysW (Shal_2943): Predicted lysine transporter, NhaC family.
- lysW. Element: TCCTTTGAGTAGAGG... at -256 (score 126.2). Genes: lysW (Shal_3334): Predicted lysine transporter, NhaC family.

Biological process: Lysine biosynthesis
Effector: Lysine
Regulator family: RF00168
Regulog: Lysine - Shewanellaceae
